Pathway: AMP biosynthesis via salvage pathway
Organism: Pelagibacter ubique (strain HTCC1062)

Class: Purine metabolism

Sub-pathway: AMP from ADP
Step 1 of 1: Adenylate kinase, gene adk (SAR11_1096), UniProt Q4FLN8, EC 2.7.4.3
  AMP + ATP = 2 ADP [RHEA:12973]
  Location: Cytoplasm
  Function: Catalyzes the reversible transfer of the terminal phosphate group between ATP and AMP. Plays an important role in cellular energy homeostasis and in adenine nucleotide metabolism.
  Evidence for the pathway: by sequence model

Sub-pathway: AMP from adenine
Step 1 of 1: Adenine phosphoribosyltransferase, gene apt (SAR11_1213), UniProt Q4FLB9, EC 2.4.2.7
  AMP + diphosphate = 5-phospho-alpha-D-ribose 1-diphosphate + adenine [RHEA:16609]
  Location: Cytoplasm
  Evidence for the pathway: by sequence model
